mir1-1 (ZFIN:ZDB-MIRNAG-041228-15)
Organism: Danio rerio
Type: Gene Ontology causal activity model

Annotated activities:
- mir1-1 has mRNA 3'-UTR binding [PMID 16484454]
- mir1-1 acts causally upstream of or within miRNA-mediated post-transcriptional gene silencing [PMID 12007417]
- mir1-1 acts causally upstream of or within regulation of mRNA stability [PMID 16484454]
- mir1-1 acts causally upstream of or within miRNA-mediated gene silencing by mRNA destabilization [PMID 16484454]
Other statements:
- mir1-1 (part of ARC complex) [PMID 20236986]